Mechanisms linking metabolism of Helicobacter pylori to 18O and 13C-isotopes of human breath CO2
Mechanisms linking metabolism of Helicobacter pylori to 18O and 13C-isotopes of human breath CO2. Suman Som, et al. Sci Rep. 2015;5:10936. PMC4454186, F5

The ingested glucose in the cytoplasm of H. pylori through the HP1174 transporter is phosphorylated to produce glucose-6-phosphate which subsequently incorporated with three potential metabolic routes: glycolysis, pentose phosphate and the Entner-Doudoroff pathway to finally produce major metabolite CO2.This major metabolite CO2 is then transported through the blood streams and eventually excreted as 13C16O16O and 12C16O16O in exhaled breath. Conversely, the major metabolite CO2 diffuses rapidly through the inner member into the periplasm of H. pylori, where it forms carbonic acid (H2CO3), catalyzed by the α-CA. The isotopic exchange between 16O of 12C16O2 and 18O of H218O in response to periplasmic α-CA activity leads to the generation of 12C18O16O, which is then transported to the lungs and is excreted through exhaled breath.
